3-[(3aS,4S,5R,7aS)-5-hydroxy-7a-methyl-1-oxo-octahydro-1H-indene-4-carboxyl-CoA (cpd33593) in ModelSEED biochemistry

formula C32H46N7O19P3S, charge -4, mass 957.732; SMILES CC(C)(COP(=O)([O-])OP(=O)([O-])OC[C@H]1O[C@@H](n2cnc3c(N)ncnc32)[C@H](O)[C@@H]1OP(=O)([O-])[O-])[C@@H](O)C(=O)NCCC(=O)NCCSC(=O)[C@@H]1[C@H](O)CC[C@]2(C)C(=O)CC[C@@H]12; InChIKey LWDSDRAPSKPQDI-NEIWHQIASA-J

Synonyms: (3aS,4S,5R,7aS)-5-hydroxy-7a-methyl-1-oxo-octahydro-1H-indene-4-carboxyl-CoA; 5alpha-OH-HIC-CoA(4-)

MetaCyc CPD-21411; ChEBI 167058

Formed in:
- ATP + CoA + 3-[(3aS,4S,5R,7aS)-5-hydroxy-7a-methyl-1-oxo-octahydro-1H-indene-4-carboxylate <=> PPi + AMP + 3-[(3aS,4S,5R,7aS)-5-hydroxy-7a-methyl-1-oxo-octahydro-1H-indene-4-carboxyl-CoA (rxn57246)
Consumed in:
- NAD + 3-[(3aS,4S,5R,7aS)-5-hydroxy-7a-methyl-1-oxo-octahydro-1H-indene-4-carboxyl-CoA <=> NADH + H+ + (5R,7aS)-5-hydroxy-7a-methyl-1-oxo-3,5,6,7-tetrahydro-2H-indene-4-carboxyl-CoA (rxn45668)
- Acetyl-CoA + 3-[(3aS,4S,5R,7aS)-5-hydroxy-7a-methyl-1-oxo-octahydro-1H-indene-4-carboxyl-CoA <=> CoA + 3-[(3aS,4S,5R,7aS)-5-hydroxy-7a-methyl-1-oxo-octahydro-1H-inden-4-yl]-3-oxopropanoyl-CoA (rxn48156)